Paper: PMC12904017
Pathway figure: The molecular mechanism of Cu‐induced NADH‐reductive stress leading to cuproptosis in neural cells
